50S ribosomal protein L1 (rplA, PA4273)

Organism: Pseudomonas aeruginosa PAO1
Location: Cytoplasmic
General function: cellular protein metabolic process, translation
Specific function: RNA binding, structural constituent of ribosome